One subsystem of OptFlux repository model iAbaylyiV4, a genome-scale metabolic model of Acinetobacter baylyi ADP1: 2 reactions and 2 genes.
The model file names no subsystems; reactions are grouped by the subsystem or pathway that their identifiers have in BiGG, VMH, KEGG or MetaCyc, so a group may be only a fragment of its pathway.

1. glutamate 5-kinase
   l-glutamate + atp => l-glutamate-5-phosphate + adp  (cytosol)
   Genes: proB [ACIAD2560]

2. glutamate-5-semialdehyde dehydrogenase
   l-glutamate-5-phosphate + nadph => phosphate + nadp + l-glutamate gamma-semialdehyde  (cytosol)
   Genes: ACIAD_RS02490 [ACIAD0547]

Subsystem: L-ornithine biosynthesis II